One subsystem of Szappanos2011_GeneticInteractionNetwork_YeastMetabolism (BioModels MODEL1107190000), a genome-scale metabolic model of Saccharomyces cerevisiae: 2 reactions and 4 genes.

reaction | equation | compartment | EC | gene rule | PMID
Endo 1 3 beta glucan glucohydrase | 1 3 beta D Glucan + H2O => D Glucose | cytosol | 3.2.1.58 | BGL2 [YGR282C] | -
Exo 1 3 beta glucan glucohydrase | 1 3 beta D Glucan + H2O => D Glucose | extra_organism | 3.2.1.58 | SPR1 [YOR190W] or EXG2 [YDR261C] or EXG1 [YLR300W] | -

Genes: BGL2, SPR1, EXG2, EXG1

Subsystem: Starch and Sucrose Metabolism